microRNA: gga-miR-456-3p
Species: Gallus gallus
Database: miRTarBase
Content: experimentally tested microRNA to target interactions; genes are those of the organism named

Tested and not found to be a functional target (1):
- ATF2 (activating transcription factor 2): Luciferase reporter assay; PMID 22178800
